EC 1.4.1.3: glutamate dehydrogenase [NAD(P)+] (BRENDA) (part 9 of 11)

Subunits (continued):
- hexamer 6 * 46000, SDS-PAGE; Pyrococcus sp. [DiRuggiero 1993]
- hexamer 6 * 56500, hGDH1, SDS-PAGE; Homo sapiens [Yang 2004]
- hexamer 6 * 56500, hGDH2, SDS-PAGE; Homo sapiens [Yang 2004]
- homohexamer; Pyrococcus furiosus, Homo sapiens [Yip 1995b, Dimovasili 2021]
- homohexamer (6 * 46000); Thermococcus profundus [Nakasako 2001]
- homohexamer (6 * 56000, SDS-PAGE); Homo sapiens [Kanavouras 2007]
- homohexamer (6 * 56000, about, dimer of trimers); Homo sapiens [Plaitakis 2017]
- homohexamer (method of determination not further specified); Rattus norvegicus [Islam 2010]
- homohexamer dimer of trimers, the enzyme adopts a novel semi-closed conformation, which is an intermediate between known open and closed GDH1 conformations, differing from both. Structure-function analysis, overview. Each monomer consists of the glutamate-binding domain (residues 1-210), the NAD+-binding domain (residues 211-399), the antenna (residues 400-448), the pivot helix (residues 449-478) and the C-terminal alpha-helix (residues 479-501), which are very similar to the structural features of hGDH1. The antenna region is formed by the ascending and descending helix; Homo sapiens [Dimovasili 2021]
- monomer (at 25°C the enzyme is mostly represented by monomeric subunits at concentrations lower than 0.02 mg/ml, while oligomers are predominant at concentrations higher than 0.12 mg/ml); Saccharolobus solfataricus [Facchiano 1995]
- octamer (8 * 61000, or aggregate of two tetramers, SDS-PAGE); Salinibacter ruber [Bonete 2003]
- oligomer (at 25°C the enzyme is mostly represented by monomeric subunits at concentrations lower than 0.02 mg/ml, while oligomers are predominant at concentrations higher than 0.12 mg/ml); Saccharolobus solfataricus [Facchiano 1995]
- tetramer (4 * 52000, SDS-PAGE); Sphagnum fallax [Heeschen 1997]
- trimer (6 * 56000, mutant enzyme H454Y); Homo sapiens [Lee 2003]
- trimer (analytical ultracentrifugation); Thermus thermophilus [Bolivar 2008]

Molecular weight:
- 160000 Da (mutant enzyme H454Y, gel filtration); Homo sapiens [Lee 2003]
- 210000 Da (gel filtration); Sphagnum fallax [Heeschen 1997]
- 240000-260000 Da (sucrose density gradient sedimentation); Acholeplasma laidlawii [Smith 1975]
- 250000 Da (liver enzyme, sedimentation velocity, light scattering); Sus scrofa [Smith 1975]
- 250500 Da (gel filtration); uncultured bacterium [Amenabar 2012]
- 266000-269000 Da (gel filtration); Chlamydomonas reinhardtii [Moyano 1992]
- 270000 Da; Pyrococcus furiosus [Klump 1992]
- 270000 Da (gel filtration); Saccharolobus solfataricus, Pyrococcus furiosus [Schinkinger 1991, Robb 1992, Consalvi 1991]
- 270000 Da (gel filtration, sucrose density gradient centrifugation); Bacillus subtilis [Kimura 1977]
- 270000 Da (recombinant enzyme, only hexameric form is enzymatically active, gel filtration); Pyrococcus furiosus [Diruggiero 1995]
- 270000 gel filtration; Pyrococcus sp. [DiRuggiero 1993]
- 284000 Da (gel filtration); Thermococcus kodakarensis [Abd Rahman 1997]
- 284000 Da (recombinant and native enzyme, gel filtration); Pyrococcus [Rahman 1998]
- 285000 Da (gel filtration); Azospirillum brasilense [Maulik 1986]
- 290000 Da (gel filtration); Pyrococcus horikoshii [Wang 2003]
- 290000 Da (hig- and low-activity form, gel filtration); Bacteroides fragilis [Saito 1988]
- 300000-350000 Da (isoenzymes GDH1, GDH2, disc gel electrophoresis); Glycine max [Mc Kenzie 1981b]
- 300000-350000 Da (liver, light scattering); Sus scrofa [Smith 1975]
- 300000-350000 Da (liver, light scattering, sedimentation equilibrium); Bos taurus [Smith 1975]
- 300000-350000 Da (liver, sedimentation equilibrium); Rattus norvegicus, Thunnus thynnus, dogfish [Smith 1975, Electricwala 1979]
- 300000-350000 Da (liver, sedimentation velocity); Gallus gallus [Smith 1975]
- 300000-350000 Da (polyacrylamide disc gel electrophoresis); Bacteroides fragilis [Yamamoto 1987a]
- 315000 Da (recombinant His-tagged binary complex TtGDH, gel filtration); Thermus thermophilus [Tomita 2019]
- 320000 Da (enzyme from hibernating animals, gel filtration); Urocitellus richardsonii [Thatcher 2001]
- 330000 Da (membrane-bound liver enzyme, velocity sedimentation on sucrose density gradient); Sus scrofa [Rajas 1993]
- 330000 Da (wild-type enzyme and mutant enzymes K333L, K337L, K344L, K346L, S445L and G446L, gel filtration); Homo sapiens [Lee 2003]
- 331000 Da (gel filtration); Bos taurus [Thatcher 2001]
- 331000 Da (recombinant His-tagged ternary complex TtGDH-APRTh, gel filtration); Thermus thermophilus [Tomita 2019]
- 333000 Da; Thunnus thynnus [Veronese 1976]
- 333000 Da (sedimentation equilibrium); Thunnus thynnus [Smith 1975]
- 335000 Da (enzyme from euthermic animals, gel filtration); Urocitellus richardsonii [Thatcher 2001]
- 336000 Da (SDS-PAGE); Homo sapiens [Kanavouras 2007]
- 340000 Da (gel filtration); Anguilla anguilla, Tenebrio molitor [Tang 1992, Teller 1988]
- 40500 Da (6 * 40500, SDS-PAGE); uncultured bacterium [Amenabar 2012]
- 42000 Da (SDS-PAGE); Thermus thermophilus [Bolivar 2008]
- 44000 Da (4 * 44000 + 2 * 46000, isoenzyme GDH2, SDS-PAGE); Chlamydomonas reinhardtii [Moyano 1992]
- 44000 Da (6 * 44000, SDS-PAGE); Saccharolobus solfataricus [Schinkinger 1991]
- 45000 Da (6 * 45000, SDS-PAGE); Saccharolobus solfataricus [Ahn 2000, Consalvi 1991]
- 45000 Da (x * 45000, SDS-PAGE); Saccharolobus solfataricus [Consalvi 1993]
- 46000 6 * 46000, SDS-PAGE; Pyrococcus sp. [DiRuggiero 1993]
- 46000 Da (4 * 44000 + 2 * 46000, isoenzyme GDH2, SDS-PAGE); Chlamydomonas reinhardtii [Moyano 1992]
- 46000 Da (6 * 46000); Thermococcus profundus [Nakasako 2001]
- 46000 Da (6 * 46000, SDS-PAGE); Pyrococcus furiosus [Robb 1992]
- 46000 Da (6 * 46000, recombinant enzyme, SDS-PAGE); Pyrococcus furiosus [Diruggiero 1995]
- 460000 Da (gel filtration); Salinibacter ruber [Bonete 2003]
- 46078 Da (x * 46078, calculated from sequence); Saccharolobus solfataricus [Maras 1992]
- 47040 Da (6 * 47040, calculated from sequence, the natural enzyme was purified only as a hexameric form, whereas the recombinant enzyme was purified as both monomeric and hexameric forms. Only the enzyme in a hexameric form is active. Upon heat treatment (70°C for 15 min), the inactive monomeric form of the recombinant enzyme is at least partially associated with the hexameric form); Thermococcus kodakarensis [Abd Rahman 1997]
- 47122 Da (x * 47122, calculated from sequence); Pyrococcus furiosus [Maras 1994]
- 47300 Da (6 * 47300, SDS-PAGE, the natural enzyme was purified only as a hexameric form, whereas the recombinant enzyme was purified as both monomeric and hexameric forms. Only the enzyme in a hexameric form is active. Upon heat treatment (70°C for 15 min), the inactive monomeric form of the recombinant enzyme is at least partially associated with the hexameric form); Thermococcus kodakarensis [Abd Rahman 1997]
- 47300 Da (6 * 47300, recombinant enzyme, second peak in gel filtration corresponding to catalytically inactive monomer, SDS-PAGE); Pyrococcus [Rahman 1998]
- 48000 Da (6 * 48000, SDS-PAGE); Azospirillum brasilense, Pyrococcus horikoshii [Maulik 1986, Wang 2003]
- 49000 Da (6 * 49000, SDS-PAGE); Bacteroides fragilis [Saito 1988]
- 50000 Da (6 * 50000, membrane-bound liver enzyme, SDS-PAGE); Sus scrofa [Rajas 1993]
- 52000 Da (4 * 52000, SDS-PAGE); Sphagnum fallax [Heeschen 1997]
- 53900 Da (6 * 53900, sedimentation equilibrium of enzyme treated with 6 M guanidinium and 0.5% 2-mercaptoethanol); Thunnus thynnus [Veronese 1976]
- 54000 Da (6 * 54000, SDS-PAGE); Anguilla anguilla [Tang 1992]
- 56000 Da (6 * 56000, SDS-PAGE); Homo sapiens [Kanavouras 2007]
- 56000 Da (6 * 56000, mutant enzyme H454Y); Homo sapiens [Lee 2003]
- 56000 Da (6 * 56000, wild-type enzyme and mutant enzymes K333L, K337L, K344L, K346L, S445L and G446L); Homo sapiens [Lee 2003]
- 56000 Da (x * 56000, enzymes from mitochondria and endoplasmic reticulum); Rattus norvegicus [Lee 1999]
- 56500 6 * 56500, hGDH1, SDS-PAGE; Homo sapiens [Yang 2004]
- 56500 6 * 56500, hGDH2, SDS-PAGE; Homo sapiens [Yang 2004]
- 57000 Da (6 * 57000, SDS-PAGE); Tenebrio molitor [Teller 1988]
- 57000 Da (x * 57000, SDS-PAGE); Bacillus subtilis [Kimura 1977]
- 57500 Da (x * 57500, recombinant enzyme, SDS-PAGE); Bos taurus [Kim 2003]
- 59500 Da (6 * 59500, enzyme from both euthermic and hibernating animals); Urocitellus richardsonii [Thatcher 2001]
- 60000 Da (native gradient polyacryamide gel electrophoresis, 6 * 60000 Da); Homo sapiens [Zaganas 2009]
- 61000 Da (8 * 61000, or aggregate of two tetramers, SDS-PAGE); Salinibacter ruber [Bonete 2003]
- 61400 Da (gel filtration); Rattus norvegicus [Hamelin 2007]

pH optimum:
- 10 (substrates: L-glutamate + H2O + NADP+); Saccharolobus solfataricus [Consalvi 1991]
- 6.4 (NADPH + NH3 + 2-oxoglutarate); Bacillus subtilis [Kimura 1977]
- 6.75 (NADPH + NH3 + 2-oxoglutarate); Tenebrio molitor [Teller 1988]
- 7 (assay at); Thermus thermophilus, Homo sapiens [Tomita 2011]
- 7 (reductive amination at); Rattus norvegicus [Islam 2010]
- 7.4 (NADH + 2-oxoglutarate + NH3); Bacteroides fragilis [Yamamoto 1987a]
- 7.4 (assay at); Mus musculus [Bao 2009]
- 7.5; Thermococcus litoralis, Homo sapiens [Lee 2002, Plaitakis 2017]
- 7.5 (NADP+ + L-glutamate, NADH + NH3 + 2-oxoglutarate); Tenebrio molitor [Teller 1988]
- 7.5 (in TRA buffer hGDH2 displays its maximal activity and its highest basal activity at pH 7.5); Homo sapiens [Zaganas 2009]
- 7.5 (isozyme GDH2); Homo sapiens [Kanavouras 2007]
- 7.5-8 (isozyme GDH1); Homo sapiens [Kanavouras 2007]
- 7.6; Pyrococcus horikoshii [Wang 2003]
- 7.6 (NAD(P)H + 2-oxoglutarate + NH3); Saccharolobus solfataricus [Schinkinger 1991]
- 7.6 (NADP+ + glutamate); Bacillus subtilis [Kimura 1977]
- 7.6 (NADPH); Glycine max [Mc Kenzie 1981b]
- 7.6 (assay at); Thermococcus kodakarensis [Abd Rahman 1997]
- 7.6 (in the absence of phosphate); Bos taurus [Di Prisco 1975]
- 7.7 (NADPH + 2-oxoglutarate + NH3); Lemna minor, Chlamydomonas reinhardtii [Ehmke 1976, Moyano 1992]
- 7.7 (with NAD(P)H); Sphagnum fallax [Heeschen 1997]
- 7.8 (2-oxoglutarate + NH3 + NAD(P)H, liver enzyme); Gallus gallus, Homo sapiens, Bos taurus [Smith 1975]
- 7.8 (NADH + NH3 + 2-oxoglutarate); Bacillus subtilis [Kimura 1977]
- 7.8 (highest basal activity in phosphate buffer); Homo sapiens [Zaganas 2009]
- 7.8-8; Homo sapiens [Plaitakis 2017]
- 7.8-8.4; Pisum sativum [Tsenova 1972]
- 7.95 (NADPH-dependent amination); Parabacteroides distasonis, Bacteroides ovatus [Yamamoto 1987b]
- 8; Glycine max, Pyrococcus furiosus [Mc Kenzie 1981b, Lee 2002]
- 8 (NAD+ + L-glutamate); Tenebrio molitor [Teller 1988]
- 8 (NADPH + 2-oxoglutarate + NH3); Bacteroides fragilis [Yamamoto 1987a]
- 8 (amination reaction); Salinibacter ruber [Bonete 2003]
- 8 (assay at); Homo sapiens, Bos taurus [Kanavouras 2009, Zaganas 2009, Treberg 2010]
- 8 (glutamate oxidation); uncultured bacterium [Amenabar 2012]
- 8 (higher activity than at pH 7.0); Homo sapiens [BRENDA reference 725866]
- 8 (oxidative deamination at); Rattus norvegicus [Islam 2010]
- 8 (reductive amination); Rattus norvegicus [Lee 1999]
- 8.05 (NADPH-dependent amination); Phocaeicola vulgatus [Yamamoto 1987b]
- 8.2 (NAD+ + H2O + glutamate); Bacillus subtilis [Kimura 1977]
- 8.2 (NADH + NH3 + 2-oxoglutarate); Lemna minor, Cereibacter sphaeroides [Ehmke 1976, Engelhardt 1978]
- 8.3 (2-oxoglutarate + NH3 + NAD(P)H); Glycine max [Mc Kenzie 1981b]
- 8.3-8.6 (glutamate + NAD(P)+ + H2O); Bos taurus [Smith 1975]
- 8.4 (assay at); Pyrococcus furiosus [Adams 2001]
- 8.4-10 (NADPH + 2-oxoglutarate + NH3, potassium phosphate buffer); Azospirillum brasilense [Maulik 1986]
- 8.5 (NADH + 2-oxoglutarate + NH3); Chlamydomonas reinhardtii [Moyano 1992]
- 8.5 (deamination, in 50 mM Tris-HCl buffer containing 3 M KCl); Salinibacter ruber [Bonete 2003]
- 8.5-8.6 (NADPH + NH3 + 2-oxoglutarate, Tris-HCl buffer); Azospirillum brasilense [Maulik 1986]
- 8.6 (with NAD+); Sphagnum fallax [Heeschen 1997]
- 8.7 (NADP+ + glutamate); Glycine max [Mc Kenzie 1981b]
- 8.8 (NAD+ + glutamate); Lemna minor [Ehmke 1976]
- 8.9 (NAD+ + glutamate); Glycine max [Mc Kenzie 1981b]
- 9 (NAD+ + glutamate); Chlamydomonas reinhardtii [Moyano 1992]
- 9 (NADH + NH3 + 2-oxoglutarate); Bacteroides fragilis [Yamamoto 1987a]
- 9 (homocysteinesulfinate + NAD(P)+); Bos taurus [Smith 1975]
- 9 (immobilized enzyme, using NAD+ as a cofactor); Thermus thermophilus [Bolivar 2008]
- 9 (in the presence of 330 mM phosphate); Bos taurus [Di Prisco 1975]
- 9 (substrates: 2-oxoglutarate + NH3 + NADPH); Saccharolobus solfataricus [Consalvi 1991]
- 9-9.5 (glutamte deamination); Rattus norvegicus [Lee 1999]
- 9.3 (NAD+ + glutamate); Cereibacter sphaeroides [Engelhardt 1978]
- 9.5 (deamination, in 50 mM CHES buffer (N-cyclohexyl-2-aminoethanesulfonic acid) containing 3 M NaCl); Salinibacter ruber [Bonete 2003]
- 9.5 (glutamate + NADP+); Bacteroides fragilis [Yamamoto 1987a]
- 9.5 (norvaline + NAD(P)+); Bos taurus [Smith 1975]
- 9.5-10 (alpha-aminobutyrate, valine, norleucine, isoleucine, methionine or alanine + NAD(P)+); Bos taurus [Smith 1975]
- 9.7 (leucine + NAD(P)+); Bos taurus [Smith 1975]

pH range:
- 6.5-8 (pH 6.5: about 50% of maximal activity, pH 8.0: about 70% of maximal activity); Thermococcus litoralis [Lee 2002]
- 7-8 (25-30% less active at pH 7.0 than at pH 7.5 and 8.0); Homo sapiens [Plaitakis 2003]
- 7-8 (90-100% activity); Saccharolobus solfataricus [Schinkinger 1991]
- 7-8 (equally active at pH 7.0 and 8.0); Homo sapiens [Plaitakis 2003]
- 7-8 (lowering the pH of the buffer from pH 8.0 to pH 7.0 increases the Km for ammonia substantially, i.e. for hGDH1 from 12.8 mM to 57.5 mM, and for hGDH2: from 14.7 mM to 62.2 mM, thus essentially precluding reductive amination); Homo sapiens [BRENDA reference 725866]
- 7-9 (pH 7.0: about 50% of maximal activity, pH 9.0: about 35% of maximal activity); Pyrococcus furiosus [Lee 2002]
- 7.4-8.5; Bos taurus [Forde 2005]
- 7.5-8 (half activity of glutamate deamination compared to pH 9.5); Rattus norvegicus [Lee 1999]
- 7.5-8.8 (NAD(P)H + 2-oxoglutarate + NH3, more than 50% of activity maximum at pH 7.5 and 8.8); Glycine max [Mc Kenzie 1981b]
- 7.75-8 (maximal specific activity in TRA buffer); Homo sapiens [Zaganas 2009]
- 7.9-9 (activity range, profile overview); uncultured bacterium [Amenabar 2012]
- 8-9.2 (deamination, more than 50% of activity maximum at pH 8.0 and 9.2); Glycine max [Mc Kenzie 1981b]

Temperature optimum:
- 22 assay at room temperature; Homo sapiens [Dimovasili 2021]
- 25 °C (NAD+ + L-glutamate); Tenebrio molitor [Teller 1988]
- 25 °C (assay at); Homo sapiens [Kanavouras 2009]
- 30 °C (assay at); Rattus norvegicus [Islam 2010]
- 35 °C (NADH + NH3 + 2-oxoglutarate); Tenebrio molitor [Teller 1988]
- 37 °C (assay at); Homo sapiens, Mus musculus, Bos taurus [Kravos 2009, Bao 2009, Treberg 2010]
- 60-62 °C; Chlamydomonas reinhardtii [Moyano 1992]
- 65 °C (substrates: 2-oxoglutarate + NH3 + NADPH); Saccharolobus solfataricus [Consalvi 1991]
- 70 °C (assay at); Thermococcus kodakarensis [Abd Rahman 1997]
- 70 °C (glutamate oxidation); uncultured bacterium [Amenabar 2012]
- 70 °C (substrates: L-glutamate + H2O + NADP+); Saccharolobus solfataricus [Consalvi 1991]
- 80 °C (oxidative deamination and reductive amination); Thermococcus kodakarensis [Abd Rahman 1997]
- 85 °C; Saccharolobus solfataricus [Schinkinger 1991]
- 85 °C (assay at); Pyrococcus furiosus [Klump 1992]
- 85 °C (native and recombinant enzyme); Pyrococcus furiosus [Diruggiero 1995]
- 90 °C; Pyrococcus horikoshii [Wang 2003]
- 95 °C; Pyrococcus furiosus [Robb 1992]
- 97 °C (specific activity increases up to 97°C); Thermococcus litoralis, Pyrococcus furiosus [Lee 2002]

Temperature range:
- 30-90 °C; Pyrococcus furiosus [Diruggiero 1995]
- 30-90 °C (30°C: about 90% of activity maximum, 90°C: about 35% of activity maximum); Saccharolobus solfataricus [Schinkinger 1991]
- 40 °C (inactive at temperatures below 40°C, undergoes heat activation above 40°C); Pyrococcus furiosus [Klump 1992]
- 40-90 °C (40°C: about 35% of maximal activity, 90°C: about 75% of maximal activity, reductive amination); Thermococcus kodakarensis [Abd Rahman 1997]
- 40-90 °C (40°C: about 60% of maximal activity, 90°C: about 85% of maximal activity, oxidative deamination); Thermococcus kodakarensis [Abd Rahman 1997]
- 45-75 °C (45°C: about 35% of maximal activity, 75°C: about 20% of maximal activity, substrates: 2-oxoglutarate + NH3 + NADPH); Saccharolobus solfataricus [Consalvi 1991]
- 50-100 °C (activity range, profile overview. Instability of the coenzyme at temperatures above 95°C); uncultured bacterium [Amenabar 2012]
- 60-75 °C (60°C: about 60% of maximal activity, 75°C: about 30% of maximal activity, substrates: L-glutamate + H2O + NADP+); Saccharolobus solfataricus [Consalvi 1991]
- 70-100 °C (70°C: about 35% of maximal activity, 100°C: about 65% of maximal activity, reductive amination of 2-oxoglutarate); Pyrococcus horikoshii [Wang 2003]
- 80-100 °C (80°C: about 50% of maximal activity, 100°C: about 60% of maximal activity, oxidative amination of ketoglutarate); Pyrococcus horikoshii [Wang 2003]

pI:
- 5.7 (isoelectric focusing. Microheterogeneity shows three active bands corresponding to pI of 5.7, 5.5 and 5.4. The major band shows an isoelectric point of 5.7); Saccharolobus solfataricus [Consalvi 1991]
- 8.05 (isoelectric focusing); Rattus norvegicus [Hamelin 2007]

pH stability:
- 3-9 (at least 65% residual activity after 14 h); Saccharolobus solfataricus [Schinkinger 1991]
- 4-7 (the immobilized enzyme is very stable at pH 4, the enzyme activity does not decrease after 12 h at 45°C at pH 4, immobilized preparations, as well as the soluble enzyme, remain fully active after 24 h of incubation at 60°C and pH 7); Thermus thermophilus [Bolivar 2008]
- 5.2-6.8 (maximal stablility); Saccharolobus solfataricus [Consalvi 1993]
- 7-9 (room temperature, 20% v/v glycerol, stable, room temperature, 1% v/v glycerol, 25% loss of activity after 48 h); Azospirillum brasilense [Maulik 1986]

Thermal stability:
- Q441R or S445L mutation makes the enzyme more resistant to thermal inactivation compared to wild-type, K450E or H454Y mutation makes the enzyme extremely heat-labile compared to wild-type; Homo sapiens [Kanavouras 2009]
- at 25°C the enzyme is mostly represented by monomeric subunits at concentrations lower than 0.02 mg/ml, while oligomers are predominant at concentrations higher than 0.12 mg/ml. Only the oligomeric form is temperature resistant; Saccharolobus solfataricus [Facchiano 1995]
- complete loss of activity after 5 h, 20% glycerol protects from inactivation; Azospirillum brasilense [Maulik 1986]
- the occurrence of specific substitutions and a possible role for N-epsilon-methylation of lysine residues are discussed in view of current hypotheses on the molecular basis of thermal adaptation of proteins; Saccharolobus solfataricus [Maras 1992]
- 100 °C (8 h, about 90% loss of activity. 6 h, about 50% loss of activity); Pyrococcus horikoshii [Wang 2003]
- 100 °C (half-life: 12 h); Pyrococcus furiosus [Yip 1995a]
- 100 °C (half-life: 12 h. alignment of the sequences for the thermophilic glutamate dehydrogenases from Thermococcus litoralis and Pyrococcus furiosus against the sequence and the molecular structure of the glutamate dehydrogenase from the mesophile Clostridium symbiosum provides insights into the molecular basis of their thermostability. A relatively small number of amino acid substitutions is observed between the two thermophilic glutamate dehydrogenase sequences. The most frequent amino acid exchanges involves substitutions which increase the hydrophobicity and sidechain branching in the more thermostable enzyme. Particularly common is the substitution of valine to isoleucine. Examination of the sequence differences suggests that enhanced packing within the buried core of the protein plays an important role in maintaining stability at extreme temperatures. One hot spot for the accumulation of exchanges lies close to a region of the molecule involved in its conformational flexibility and these changes may modulate the dynamics of this enzyme and thereby contribute to increased stability); Pyrococcus furiosus [Britton 1995]
- 100 °C (half-life: 2.3 h at 0.053 mg/ml protein concentration, 10 h at 1.06 mg/ml protein concentration); Pyrococcus furiosus [Robb 1992]
- 100 °C (half-life: 3 h); Pyrococcus woesei [Eggen 1993]
- 100 °C (native enzyme, half-life at 100°C: 10.5 h, recombinant enzyme, half-life at 75°C: 7h, at 90°C: 8.1 h); Pyrococcus furiosus [Diruggiero 1995]
- 100 °C (purified enzyme, 70% activity remaining after over 5 h); uncultured bacterium [Amenabar 2012]
- 104 °C (half-life: 4.9 min in absence of KCl, 45 min in presence of 1 M KCl); Thermococcus litoralis [Lee 2002]
- 104 °C (half-life: 67 min in absence of KCl, 562 min in presence of 1 M KCl); Pyrococcus furiosus [Lee 2002]
- 110 °C (half-life: 12.5 min); Pyrococcus woesei [Eggen 1993]
- 110 °C (thermal denaturation starts at 110°C and is completed at 118°C. The process of heat activation from 40 to 80°C is accompanied by a much smaller increase in absorbance at 280 nm and a reversible increase in heat capacity with DELTAcal = 187 Kcal/mol GDH and Tm = 57°C. This absorbance change as well as the moderate increase in heat capacity suggest that thermal activation leads to some exposure of hydrophobic groups to solvent water as the GDH structure is opened slightly. The increase in absorbance at 280 nm during activation is only 12% of that for denaturation); Pyrococcus furiosus [Klump 1992]
- 113 °C (Tm-value = 113°C); Pyrococcus furiosus [Klump 1992]
- 118 °C (thermal denaturation starts at 110°C and is comp1eted at 118°C); Pyrococcus furiosus [Klump 1992]
- 120 °C (half-life: 2.5 min); Pyrococcus woesei [Eggen 1993]
- 25 °C (48 h, protein concentration of 0.2 mg/ml, stable); Saccharolobus solfataricus [Consalvi 1991]
- 25-70 °C (the thermostability of the enzyme at neutral pH is very high even at 70°C, but at acidic pH values, the dissociation of enzyme subunits produces the rapid enzyme inactivation even at 25°C, immobilized preparations, as well as the soluble enzyme, remain fully active after 24 h of incubation at 60°C and pH 7, the optimal glyoxyl agarose derivative obtained is fully stable at pH 4 and 25°C, retaining more than 90% of its activity after incubation at 45°C for 24 h at pH 4 and more than 75% of the activity after the same period at 50°C); Thermus thermophilus [Bolivar 2008]
- 37 °C (complete loss of activity); Bos taurus [Nemat-Gorgani 1977]
- 42 °C (mitochondrial enzyme loses 80% activity after 20 min, enzyme from endoplasmic reticulum loses 20% activity); Rattus norvegicus [Lee 1999]
- 45 °C (the half life of isozyme GDH1 is 310 min at 45°C, the half life of isozyme GDH2 is 45 min at 45°C); Homo sapiens [Choi 2007b]

References:
[Smith 1975] Smith, E.L.; Austen, B.M.; Blumenthal, K.M.; Nyc, J.F. Glutamate dehydrogenase (1975), The Enzymes, 3rd Ed. (Boyer, P. D. , ed. ), 11, 293-367.
[Tsenova 1972] Tsenova, E.N. Isolation and properties of glutamate dehydrogenase from pea chloroplasts (1972), Enzymologia, 43, 397-408.
[Tang 1992] Tang, M.Q.; Ando, S.; Yamada, S.; Hayashi, S. The trypsin-catalyzed activation of glutamate dehydrogenase purified from eel liver (1992), J. Biochem., 111, 655-661.
[Nemat-Gorgani 1977] Nemat-Gorgani, M.; Dodd, G. The interaction of phospholipid membranes and detergents with glutamate dehydrogenase (1977), Eur. J. Biochem., 74, 129-137.
[Di Prisco 1975] Di Prisco, G. Effect of pH and ionic strength on the catalytic and allosteric properties of native and chemically modified ox liver mitochondrial glutamate dehydrogenase (1975), Arch. Biochem. Biophys., 171, 604-612.
[Ehmke 1976] Ehmke, A.; Hartmann, T. Properties of glutamate dehydrogenase from Lemna minor (1976), Phytochemistry, 15, 1611-1617.
[Veronese 1976] Veronese, F.M.; Bevilacqua, R.; Boccu, E.; Brown, D.M. Purification, characteristics and sequence of a peptide containing an essential lysine residue (1976), Biochim. Biophys. Acta, 445, 1-13.
[Mc Kenzie 1981b] Mc Kenzie, E.A.; Lees, E.M. Glutamate dehydrogenase activity in developing soybean seed: isolation and characterization of three forms of the enzyme (1981), Arch. Biochem. Biophys., 212, 290-297.
[Engelhardt 1978] Engelhardt, H.; Klemme, J.H. Characterization of an allosteric, nucleotide-unspecific glutamate dehydrogenase from Rhodopseudomonas sphaeroides (1978), FEMS Microbiol. Lett., 3, 287-290.
[Kimura 1977] Kimura, K.; Miyakawa, A.; Imai, T.; Sasakawa, T. Glutamate dehydrogenase from Bacillus subtilis PCI 219. I. Purification and properties (1977), J. Biochem., 81, 467-476.
[Electricwala 1979] Electricwala, A.H.; Dickinson, F.M. Kinetic studies of dogfish liver glutamate dehydrogenase (1979), Biochem. J., 177, 449-459.
[Maulik 1986] Maulik, P.; Ghosh, S. NADPH/NADH-dependent cold-labile glutamate dehydrogenase in Azospirillum brasilense. Purification and properties (1986), Eur. J. Biochem., 155, 595-602.
[Yamamoto 1987a] Yamamoto, I.; Abe, A.; Ishimoto, M. Properties of glutamate dehydrogenase purified from Bacteroides fragilis (1987), J. Biochem., 101, 1391-1397.
[Yamamoto 1987b] Yamamoto, I.; Saito, H.; Ishimoto, M. Comparison of properties of glutamate dehydrogenases in members of the Bacteroides fragilis group (1987), J. Gen. Appl. Microbiol., 33, 429-436.
[Saito 1988] Saito, H.; Yamamoto, I.; Ishimoto, M. Reversible inactivation of glutamate dehydrogenase in Bacteroides fragilis: purification and characterization of high activity- and low activity-enzymes (1988), J. Gen. Appl. Microbiol., 34, 377-385.
[Schinkinger 1991] Schinkinger, M.F.; Redl, B.; Stöffler, G. Purification and properties of an extreme thermostable glutamate dehydrogenase from the archaebacterium Sulfolobus solfataricus (1991), Biochim. Biophys. Acta, 1073, 142-148.
[Moyano 1992] Moyano, E.; Cardenas, J.; Munoz-Blanco, J. Purification and properties of three NAD(P)+ isozymes of L-glutamate dehydrogenase of Chlamydomonas reinhardtii (1992), Biochim. Biophys. Acta, 1119, 63-68.
[Robb 1992] Robb, F.T.; Park, J.B.; Adams, M.W.W. Characterization of an extremely thermostable glutamate dehydrogenase: a key enzyme in the primary metabolism of the hyperthermophilic archaebacterium, Pyrococcus furiosus (1992), Biochim. Biophys. Acta, 1120, 267-272.
[Teller 1988] Teller, J.K. Purification and some properties of glutamate dehydrogenase from the mealworm fat body (1988), Insect Biochem., 18, 101-106.
[Rajas 1993] Rajas, F.; Rousset, B. A membrane-bound form of glutamate dehydrogenase possesses an ATP-dependent high-affinity microtubule-binding activity (1993), Biochem. J., 295, 447-455.
[DiRuggiero 1993] DiRuggiero, J.; Robb, F.T.; Jagus, R.; Klump, H.H.; Borges, K.M.; Kessel, M.; Mai, X.; Adams, M.W.W. Characterization, cloning, and in vitro expression of the extremely thermostable glutamate dehydrogenase from the hyperthermophilic archaeon, ES4 (1993), J. Biol. Chem., 268, 17767-17774.
[Diruggiero 1995] Diruggiero, J.; Robb, F.T. Expression and in vitro assembly of recombinant glutamate dehydrogenase from the hyperthermophilic archaeon Pyrococcus furiosus (1995), Appl. Environ. Microbiol., 61, 159-164.
[Heeschen 1997] Heeschen, V.; Gerendas, J.; Richter, C.P.; Rudolph, H. Glutamate dehydrogenase of Sphagnum (1997), Phytochemistry, 45, 881-887.
[Rahman 1998] Rahman, R.N.Z.A.; Fujiwara, S.; Takagi, M.; Imanaka, T. Sequence analysis of glutamate dehydrogenase (GDH) from the hyperthermophilic archaeon Pyrococcus sp. KOD1 and comparison of the enzymic characteristics of native and recombinant GDHs (1998), Mol. Gen. Genet., 257, 338-347.
[Lee 1999] Lee, W.K.; Shin, S.; Cho, S.S.; Park, J.S. Purification and characterization of glutamate dehydrogenase as another isoprotein binding to the membrane of rough endoplasmic reticulum (1999), J. Cell. Biochem., 76, 244-253.
[Ahn 2000] Ahn, J.Y.; Lee, K.S.; Choi, S.Y.; Cho, S.W. Regulatory properties of glutamate dehydrogenase from Sulfolobus solfataricus (2000), Mol. Cells, 10, 25-31.
[Thatcher 2001] Thatcher, B.J.; Storey, K.B. Glutamate dehydrogenase from liver of euthermic and hibernating Richardson's ground squirrels: Evidence for two distinct enzyme forms (2001), Biochem. Cell Biol., 79, 11-19.
[Wang 2003] Wang, S.; Feng, Y.; Zhang, Z.; Zheng, B.; Li, N.; Cao, S.; Matsui, I.; Kosugi, Y. Heat effect on the structure and activity of the recombinant glutamate dehydrogenase from a hyperthermophilic archaeon (2003), Arch. Biochem. Biophys., 411, 56-62.
[Lee 2003] Lee, E.Y.; Huh, J.W.; Yang, S.J.; Choi, S.Y.; Cho, S.W.; Choi, H.J. Histidine 454 plays an important role in polymerization of human glutamate dehydrogenase (2003), FEBS Lett., 540, 163-166.
[Yang 2004] Yang, S.J.; Huh, J.W.; Hong, H.N.; Kim, T.U.; Cho, S.W. Important role of Ser443 in different thermal stability of human glutamate dehydrogenase isozymes (2004), FEBS Lett., 562, 59-64.
[Bonete 2003] Bonete, M.J.; Perez-Pomares, F.; Diaz, S.; Ferrer, J.; Oren, A. Occurrence of two different glutamate dehydrogenase activities in the halophilic bacterium Salinibacter ruber (2003), FEMS Microbiol. Lett., 226, 181-186.
[Kim 2003] Kim, D.W.; Eum, W.S.; Jang, S.H.; Yoon, C.S.; Kim, Y.H.; Choi, S.H.; Choi, H.S.; Kim, S.Y.; Kwon, H.Y.; Kang, J.H.; Kwon, O.s.; Cho, S.w.; Park, J.; Choi, S.Y. Molecular gene cloning, expression, and characterization of bovine brain glutamate dehydrogenase (2003), J. Biochem. Mol. Biol., 36, 545-551.
[Plaitakis 2003] Plaitakis, A.; Spanaki, C.; Mastorodemos, V.; Zaganas, I. Study of structure-function relationships in human glutamate dehydrogenases reveals novel molecular mechanisms for the regulation of the nerve tissue-specific (GLUD2) isoenzyme (2003), Neurochem. Int., 43, 401-410.
[Forde 2005] Forde, J.; Oakey, L.; Jennings, L.; Mulcahy, P. Fundamental differences in bioaffinity of amino acid dehydrogenases for N6- and S6-linked immobilized cofactors using kinetic-based enzyme-capture strategies (2005), Anal. Biochem., 338, 102-112.
[Consalvi 1993] Consalvi, V.; Chiaraluce, R.; Politi, L.; Pasquo, A.; De Rosa, M.; Scandurra, R. Glutamate dehydrogenase from the thermoacidophilic archaebacterium Sulfolobus solfataricus: studies on thermal and guanidine-dependent inactivation. (1993), Biochim. Biophys. Acta, 1202, 207-215.
[Consalvi 1991] Consalvi, V.; Chiaraluce, R.; Politi, L.; Gambacorta, A.; De Rosa, M.; Scandurra, R. Glutamate dehydrogenase from the thermoacidophilic archaebacterium Sulfolobus solfataricus. (1991), Eur. J. Biochem., 196, 459-467.
[Bolivar 2008] Bolivar, J.M.; Cava, F.; Mateo, C.; Rocha-Martin, J.; Guisan, J.M.; Berenguer, J.; Fernandez-Lafuente, R. Immobilization-stabilization of a new recombinant glutamate dehydrogenase from Thermus thermophilus (2008), Appl. Microbiol. Biotechnol., 80, 49-58.
[Hamelin 2007] Hamelin, M.; Mary, J.; Vostry, M.; Friguet, B.; Bakala, H. Glycation damage targets glutamate dehydrogenase in the rat liver mitochondrial matrix during aging (2007), FEBS J., 274, 5949-5961.
[Choi 2007b] Choi, M.M.; Kim, E.A.; Yang, S.J.; Choi, S.Y.; Cho, S.W.; Huh, J.W. Amino acid changes within antenna helix are responsible for different regulatory preferences of human glutamate dehydrogenase isozymes (2007), J. Biol. Chem., 282, 19510-19517.
[Kanavouras 2007] Kanavouras, K.; Mastorodemos, V.; Borompokas, N.; Spanaki, C.; Plaitakis, A. Properties and molecular evolution of human GLUD2 (neural and testicular tissue-specific) glutamate dehydrogenase (2007), J. Neurosci. Res., 85, 1101-1109.
[Kravos 2009] Kravos, M.; Malesic, I. Changes in leukocyte Glutamate Dehydrogenase activity in alcoholics upon break in alcohol consumption (2009), Clin. Biochem., 43, 272-277.
[Islam 2010] Islam, M.M.; Nautiyal, M.; Wynn, R.M.; Mobley, J.A.; Chuang, D.T.; Hutson, S.M. The branched chain amino acid (BCAA) metabolon: Interaction of glutamate dehydrogenase with the mitochondrial branched chain aminotransferase (BCATm) (2010), J. Biol. Chem., 285, 265-276.
[Kanavouras 2009] Kanavouras, K.; Borompokas, N.; Latsoudis, H.; Stagourakis, A.; Zaganas, I.; Plaitakis, A. Mutations in human GLUD2 glutamate dehydrogenase affecting basal activity and regulation (2009), J. Neurochem., 109 Suppl 1, 167-173.
[Zaganas 2009] Zaganas, I.; Kanavouras, K.; Mastorodemos, V.; Latsoudis, H.; Spanaki, C.; Plaitakis, A. The human GLUD2 glutamate dehydrogenase: localization and functional aspects (2009), Neurochem. Int., 55, 52-63.
[Bao 2009] Bao, X.; Pal, R.; Hascup, K.N.; Wang, Y.; Wang, W.T.; Xu, W.; Hui, D.; Agbas, A.; Wang, X.; Michaelis, M.L.; Choi, I.Y.; Belousov, A.B.; Gerhardt, G.A.; Michaelis, E.K. Transgenic expression of Glud1 (glutamate dehydrogenase 1) in neurons: in vivo model of enhanced glutamate release, altered synaptic plasticity, and selective neuronal vulnerability (2009), J. Neurosci., 29, 13929-13944.
[Facchiano 1995] Facchiano, A.M.; Ragone, R.; Consalvi, V.; Scandurra, R.; De Rosa, M.; Colonna, G. Molecular properties of glutamate dehydrogenase from the extreme thermophilic archaebacterium Sulfolobus solfataricus (1995), Biochim. Biophys. Acta, 1251, 170-176.
[Maras 1992] Maras, B.; Consalvi, V.; Chiaraluce, R.; Politi, L.; De Rosa, M.; Bossa, F.; Scandurra, R.; Barra, D. The protein sequence of glutamate dehydrogenase from Sulfolobus solfataricus, a thermoacidophilic archaebacterium. Is the presence of N-epsilon-methyllysine related to thermostability? (1992), Eur. J. Biochem., 203, 81-87.
[Yip 1995a] Yip, K.S.; Baker, P.J.; Britton, K.L.; Engel, P.C.; Rice, D.W.; Sedelnikova, S.E.; Stillman, T.J.; Pasquo, A.; Chiaraluce, R.; Consalvi, V.; Scandurra, R. Crystallization of the NAD(P)-dependent glutamate dehydrogenase from the hyperthermophile Pyrococcus furiosus (1995), Acta Crystallogr. Sect. D, 51, 240-242.
[Eggen 1993] Eggen, R.; Geerling, A.; Waldkotter, K.; Antranikian, G.; De Vos, M. The glutamate dehydrogenase-encoding gene of the hyperthermophilic archaeon Pyrococcus furiosus: Sequence, transcription and analysis of the deduced amino acid sequence (1993), Gene, 132, 143-158.
[Klump 1992] Klump, H.; Di Ruggiero, J.; Kessel, M.; Park, J.B.; Adams, M.W.; Robb, F.T. Glutamate dehydrogenase from the hyperthermophile Pyrococcus furiosus. Thermal denaturation and activation (1992), J. Biol. Chem., 267, 22681-22685.
[Maras 1994] Maras, B.; Valiante, S.; Chiaraluce, R.; Consalvi, V.; Politi, L.; de Rosa, M.; Bossa, F.; Scandurra, R.; Barra, D. The amino acid sequence of glutamate dehydrogenase from Pyrococcus furiosus, a hyperthermophilic archaebacterium (1994), J. Protein Chem., 13, 253-259.
[Yip 1995b] Yip, K.S.; Stillman, T.J.; Britton, K.L.; Artymiuk, P.J.; Baker, P.J.; Sedelnikova, S.E.; Engel, P.C., Pasquo, A.; Chiaraluce, R.; Consalvi, V.; et al. The structure of Pyrococcus furiosus glutamate dehydrogenase reveals a key role for ion-pair networks in maintaining enzyme stability at extreme temperatures (1995), Structure, 15, 1147-1158.
[Abd Rahman 1997] Abd Rahman, R.N.; Fujiwara, S.; Takagi, M.; Kanaya, S.; Imanaka, T. Effect of heat treatment on proper oligomeric structure formation of thermostable glutamate dehydrogenase from a hyperthermophilic archaeon (1997), Biochem. Biophys. Res. Commun., 241, 646-652.
[Amenabar 2012] Amenabar, M.J.; Blamey, J.M. Purification and characterization of a thermostable glutamate dehydrogenase from a thermophilic bacterium isolated from a sterilization drying oven (2012), BMB Rep., 45, 91-95.
[Tomita 2011] Tomita, T.; Kuzuyama, T.; Nishiyama, M. Structural basis for leucine-induced allosteric activation of glutamate dehydrogenase (2011), J. Biol. Chem., 286, 37406-37413.
[BRENDA reference 725866] BRENDA reference 725866 
[Treberg 2010] Treberg, J.R.; Brosnan, M.E.; Brosnan, J.T. The simultaneous determination of NAD(H) and NADP(H) utilization by glutamate dehydrogenase (2010), Mol. Cell. Biochem., 344, 253-259.
[Nakasako 2001] Nakasako, M.; Fujisawa, T.; Adachi, S.; Kudo, T.; Higuchi, S. Large-scale domain movements and hydration structure changes in the active-site cleft of unligated glutamate dehydrogenase from Thermococcus profundus studied by cryogenic X-ray crystal structure analysis and small-angle X-ray scattering (2001), Biochemistry, 40, 3069-3079.
[Britton 1995] Britton, K.; Baker, P.; Borges, K.; Engel, P.; Pasquo, A.; Rice, D.; Robb, F.; Scandurra, R.; Stillman, T.; Yip, K. Insights into thermal stability from a comparison of the glutamate dehydrogenases from Pyrococcus furiosus and Thermococcus litoralis (1995), Eur. J. Biochem., 229, 688-695 .
[Lee 2002] Lee, M.; González, J.; Robb, F. Extremely thermostable glutamate dehydrogenase (GDH) from the freshwater archaeon Thermococcus waiotapuensis Cloning and comparison with two marine hyperthermophilic GDHs (2002), Extremophiles, 6, 151-159 .
[Adams 2001] Adams, M.; Holden, J.; Menon, A.; Schut, G.; Grunden, A.; Hou, C.; Hutchins, A.; Jenney F.E., J.; Kim, C.; Ma, K.; Pan, G.; Roy, R.; Sapra, R.; Story, S.; Verhagen, M. Key role for sulfur in peptide metabolism and in regulation of three hydrogenases in the hyperthermophilic archaeon Pyrococcus furiosus (2001), J. Bacteriol., 183, 716-724 .
[Tomita 2019] Tomita, T.; Matsushita, H.; Yoshida, A.; Kosono, S.; Yoshida, M.; Kuzuyama, T.; Nishiyama, M. Glutamate dehydrogenase from Thermus thermophilus is activated by AMP and leucine as a complex with catalytically inactive adenine phosphoribosyltransferase homolog (2019), J. Bacteriol., 201, e00710-18 .
[Plaitakis 2017] Plaitakis, A.; Kalef-Ezra, E.; Kotzamani, D.; Zaganas, I.; Spanaki, C. The glutamate dehydrogenase pathway and its roles in cell and tissue biology in health and disease (2017), Biology, 6, 11 .
[Dimovasili 2021] Dimovasili, C.; Fadouloglou, V.E.; Kefala, A.; Providaki, M.; Kotsifaki, D.; Kanavouras, K.; Sarrou, I.; Plaitakis, A.; Zaganas, I.; Kokkinidis, M. Crystal structure of glutamate dehydrogenase 2, a positively selected novel human enzyme involved in brain biology and cancer pathophysiology (2021), J. Neurochem., 157, 802-815 .